Lipid IV(A) biosynthesis in Campylobacter concisus (strain 13826)

Class: Glycolipid biosynthesis

Sub-pathway: lipid IV(A) from (3R)-3-hydroxytetradecanoyl-[acyl-carrier-protein] and UDP-N-acetyl-alpha-D-glucosamine
Step 1 of 6: Acyl-[acyl-carrier-protein]--UDP-N-acetylglucosamine O-acyltransferase, gene lpxA (Ccon26_17220), UniProt A8Z6P9, EC 2.3.1.129
  a (3R)-hydroxyacyl-[ACP] + UDP-N-acetyl-alpha-D-glucosamine = a UDP-3-O-[(3R)-3-hydroxyacyl]-N-acetyl-alpha-D-glucosamine + holo-[ACP] [RHEA:67812]
  Location: Cytoplasm
  Evidence for the pathway: by sequence model
Step 2 of 6: UDP-3-O-acyl-N-acetylglucosamine deacetylase, gene lpxC (Ccon26_04720), UniProt A7ZC65, EC 3.5.1.108
  a UDP-3-O-[(3R)-3-hydroxyacyl]-N-acetyl-alpha-D-glucosamine + H2O = a UDP-3-O-[(3R)-3-hydroxyacyl]-alpha-D-glucosamine + acetate [RHEA:67816]
  Cofactors: Zn(2+)
  Evidence for the pathway: by sequence model
Step 6 of 6: Tetraacyldisaccharide 4'-kinase, gene lpxK (Ccon26_12660), UniProt A8Z6M1, EC 2.7.1.130
  a lipid A disaccharide + ATP = a lipid IVA + ADP + H(+) [RHEA:67840]
  Function: Transfers the gamma-phosphate of ATP to the 4'-position of a tetraacyldisaccharide 1-phosphate intermediate (termed DS-1-P) to form tetraacyldisaccharide 1,4'-bis-phosphate (lipid IVA).
  Evidence for the pathway: by sequence model
